# alpha-D-glucose-1-phosphate:alpha-D-glucose-1-phosphate 4-alpha-D-glucosyltransferase (dephosphorylating)
KEGG reaction R00957

## Equation
2 D-Glucose 1-phosphate + H2O <=> Maltose + 2 Orthophosphate

## Compounds
H2O (C00001, H2O)
Orthophosphate (C00009, H3PO4)
D-Glucose 1-phosphate (C00103, C6H13O9P)
Maltose (C00208, C12H22O11)

## Substrate-product pairs
D-Glucose 1-phosphate / Maltose (RC01776)

## Enzymes
maltose synthase (EC 2.4.1.139)

## Comment
Same as: R06061

## Cross-references
RHEA: 22323
